Possible Homo sapiens genes, matched automatically to the figure's text: HMOX2

Caption: RsaC sRNA modulates oxidative stress response during Mn starvation. SodA is a Mn-dependent superoxide dismutase which is crucial to response to oxidative stress generated by aerobic respiration or by host defence cells (e.g. macrophages, neutrophils). In absence of Mn, RsaC is highly produced and negatively regulates sodA mRNA translation. It enables to spare Mn for essential Mn-containing proteins and avoids the synthesis of a non-functional enzyme. SodM, an alternative SOD enzyme using Fe as co-factor, replaces SodA to re-establish the ROS detoxification pathway. RsaC may indirectly activate SodM synthesis via the repression of the transcriptional regulator SarA. In addition, RsaC could have a broader role in oxidative stress response, notably through the regulation of Fe and Zn homeostasis (transport and storage) and NO. resistance.
Paper: RsaC sRNA modulates the oxidative stress response of Staphylococcus aureus during manganese starvation. David Lalaouna, et al. Nucleic Acids Res. 2019 Oct 10;47(18):9871-9887. PMC6765141, F7
Pathway figure: RsaC sRNA modulates oxidative stress response during Mn starvation
